MNXR161262: Phospholipid: diacylglycerol acyltransferase (16:1(9Z)/20:5(5Z,8Z,11Z,14Z,17Z)/20:5(5Z,8Z,11Z,14Z,17Z))

Reaction: 1,2-Diacyl-sn-glycerol(16:1(9Z)/20:5(5Z,8Z,11Z,14Z,17Z)) + Phosphatidylcholine(16:1(9Z)/20:5(5Z,8Z,11Z,14Z,17Z)) = 1-16:1(9Z)-2-lysophosphatidylcholine + Triacylglycerol (16:1(9Z)/20:5(5Z,8Z,11Z,14Z,17Z)/20:5(5Z,8Z,11Z,14Z,17Z))
Not balanced or not checked.
Compounds:
- 1,2-Diacyl-sn-glycerol(16:1(9Z)/20:5(5Z,8Z,11Z,14Z,17Z)) (MNXM1091529; biggM:12dgr1619Z205n3)
- Phosphatidylcholine(16:1(9Z)/20:5(5Z,8Z,11Z,14Z,17Z)) (MNXM1093744; biggM:pc1619Z205n3)
- 1-16:1(9Z)-2-lysophosphatidylcholine (MNXM1091650; biggM:1agpc161)
- Triacylglycerol (16:1(9Z)/20:5(5Z,8Z,11Z,14Z,17Z)/20:5(5Z,8Z,11Z,14Z,17Z)) (MNXM1094210; biggM:tag1619Z205n3205n3)

The same reaction in each source database:
- BiGG PLDAGAT_HDE_EPA_EPA_PC_3_c (Phospholipid: diacylglycerol acyltransferase (16:1(9Z)/20:5(5Z,8Z,11Z,14Z,17Z)/20:5(5Z,8Z,11Z,14Z,17Z))): 1-16:1(9Z)-2-lysophosphatidylcholine + Triacylglycerol (16:1(9Z)/20:5(5Z,8Z,11Z,14Z,17Z)/20:5(5Z,8Z,11Z,14Z,17Z)) = 1,2-Diacyl-sn-glycerol(16:1(9Z)/20:5(5Z,8Z,11Z,14Z,17Z)) + Phosphatidylcholine(16:1(9Z)/20:5(5Z,8Z,11Z,14Z,17Z))
